thujopsene synthase
Rhea reaction RHEA:30375

Enzyme classification: EC 4.2.3.79, thujopsene synthase
Equation: (2E,6E)-farnesyl diphosphate = (+)-thujopsene + diphosphate
Left side:
- (2E,6E)-farnesyl diphosphate [2-trans,6-trans-farnesyl diphosphate(3−)]: CHEBI:175763; formula C15H25O7P2, charge -3; SMILES CC(C)=CCC/C(C)=C/CC/C(C)=C/COP(=O)([O-])OP(=O)([O-])[O-]
Right side:
- (+)-thujopsene: CHEBI:61737; formula C15H24, charge 0; SMILES CC1=CC[C@@]2(C)CCCC(C)(C)[C@]23C[C@H]13
- diphosphate [diphosphate(3−)]: CHEBI:33019; formula HO7P2, charge -3; SMILES O=P([O-])([O-])OP(=O)([O-])O
Reaction SMILES (left to right): CC(C)=CCC/C(C)=C/CC/C(C)=C/COP(=O)([O-])OP(=O)([O-])[O-]>>C/C1=C/C[C@@]2(C)CCCC(C)(C)[C@]23C[C@H]13.O=P([O-])([O-])OP(=O)([O-])O
Status: approved, chemically balanced.
Gene Ontology function: GO:0102879 (+)-thujopsene synthase activity
Cross-references: MetaCyc RXN-8418; KEGG R10599

Enzymes curated in Swiss-Prot (2 proteins, 2 organisms):
- Arabidopsis thaliana (Mouse-ear cress): BS, Alpha-barbatene synthase (Q4KSH9; physiological direction left-to-right; experimental; PMID:15918888)
- Solanum habrochaites (Wild tomato) (Lycopersicon hirsutum): TPS14b, Sesquiterpene synthase 14b (G8H5N1; physiological direction left-to-right; experimental; PMID:21818683)

Literature: PMID:15918888, PMID:21818683, PMID:15965019
